Reaction: NAD+ + (S)-3-Hydroxydodecanoyl-CoA <-> NADH + H+ + 3-Oxododecanoyl-CoA (SABIO-RK)